MitoTEMPO
Rattus norvegicus, Comparative Toxicogenomics Database, MeSH C555916

Interactions in context:
- MitoTEMPO inhibits the reaction [Cadmium results in decreased expression of GPX4 protein] (PMID 39025289)
- MitoTEMPO inhibits the reaction [Cadmium results in increased expression of PTGS2 protein] (PMID 39025289)

Effects on cell and tissue processes:
- MitoTEMPO inhibits the reaction [[Cadmium affects ATP metabolic process] which results in decreased abundance of Adenosine Triphosphate], in Kidney, Cell Line, Transformed, Mitochondria (PMID 39025289)
- MitoTEMPO inhibits the reaction [Sunitinib results in decreased cell redox homeostasis], in Myoblasts, Cardiac, Cell Line (PMID 31445075)
- MitoTEMPO inhibits the reaction [[Sunitinib results in decreased cell redox homeostasis] which results in decreased abundance of Glutathione], in Myoblasts, Cardiac, Cell Line (PMID 31445075)
- MitoTEMPO inhibits the reaction [[Sunitinib results in decreased cell redox homeostasis] which results in increased abundance of Hydrogen Peroxide], in Myoblasts, Cardiac, Cell Line (PMID 31445075)
- MitoTEMPO inhibits the reaction [[Bupivacaine affects cellular calcium ion homeostasis] which results in increased abundance of Calcium], in Myoblasts, Cardiac, Cell Line, Intracellular Space (PMID 35135371)
- MitoTEMPO inhibits the reaction [[Cadmium affects cellular iron ion homeostasis] which results in increased abundance of Iron], in Kidney, Cell Line, Transformed (PMID 39025289)
- MitoTEMPO inhibits the reaction [Sunitinib results in decreased energy homeostasis], in Myoblasts, Cardiac, Cell Line (PMID 31445075)
- MitoTEMPO inhibits the reaction [[Sunitinib results in decreased energy homeostasis] which results in decreased abundance of Adenosine Triphosphate], in Myoblasts, Cardiac, Cell Line (PMID 31445075)
- MitoTEMPO inhibits the reaction [Cadmium promotes the reaction [Palmitic Acid results in increased lipid droplet formation]], in Liver, Cell Line, Transformed (PMID 39142430)
- MitoTEMPO inhibits the reaction [[Cadmium results in increased lipid oxidation] which results in increased abundance of Malondialdehyde], in Kidney, Cell Line, Transformed (PMID 39025289)
- MitoTEMPO inhibits the reaction [Sunitinib results in increased peptidase activator activity involved in apoptotic process], in Myoblasts, Cardiac, Cell Line (PMID 31445075)
- MitoTEMPO inhibits the reaction [Nicotine results in increased positive regulation of reactive oxygen species biosynthetic process], in PC12 Cells (PMID 39505136)
- MitoTEMPO inhibits the reaction [[Bupivacaine affects reactive oxygen species metabolic process] which results in increased abundance of Reactive Oxygen Species], in Myoblasts, Cardiac, Cell Line, Intracellular Space (PMID 35135371)
- MitoTEMPO inhibits the reaction [Cadmium promotes the reaction [[Palmitic Acid results in increased reactive oxygen species metabolic process] which results in increased abundance of Reactive Oxygen Species]], in Liver, Cell Line, Transformed, Mitochondria (PMID 39142430)
- MitoTEMPO inhibits the reaction [[Cadmium results in increased reactive oxygen species metabolic process] which results in increased abundance of Reactive Oxygen Species], in Kidney, Cell Line, Transformed (PMID 39025289)
- MitoTEMPO inhibits the reaction [Bupivacaine affects regulation of mitochondrial membrane potential], in Myoblasts, Cardiac, Cell Line, Mitochondria (PMID 35135371)
- MitoTEMPO inhibits the reaction [Cadmium affects regulation of mitochondrial membrane potential], in Kidney, Cell Line, Transformed, Mitochondria (PMID 39025289)
- MitoTEMPO inhibits the reaction [Lead results in increased superoxide anion generation], in Aorta, Myocytes, Smooth Muscle, Cells, Cultured (PMID 25596430)
